An enzyme class
Reactions measured:
- Phosphate + 5'-Methylthioinosine <-> Hypoxanthine + 5-Methylthio-D-ribose 1-phosphate
- Phosphate + Inosine <-> Hypoxanthine + D-Ribose 1-phosphate
- Phosphate + Adenosine <-> Adenine + alpha-D-Ribose 1-phosphate

EC 2.4.2.44, S-methyl-5'-thioinosine phosphorylase (SABIO-RK enzyme)
Other names: MTIP; MTI phosphorylase; S-methyl-5'-thioinosine:phosphate S-methyl-5-thio-alpha-D-ribosyl-transferase; methylthioinosine phosphorylase
Class: Transferases > Glycosyltransferases > Pentosyltransferases